Pathway: L-valine biosynthesis
Organism: Verticillium dahliae (strain VdLs.17 / ATCC MYA-4575 / FGSC 10137) (Verticillium wilt)

Class: Amino-acid biosynthesis

Sub-pathway: L-valine from pyruvate
Step 1 of 4: Acetolactate synthase catalytic subunit, mitochondrial, gene ILV2, UniProt G2XCJ0, EC 2.2.1.6
  2 pyruvate + H(+) => (2S)-2-acetolactate + CO2 [RHEA:25249]
  2-oxobutanoate + pyruvate + H(+) => (S)-2-ethyl-2-hydroxy-3-oxobutanoate + CO2 [RHEA:27654]
  Cofactors: Mg(2+), thiamine diphosphate
  Location: Mitochondrion
  Evidence for the pathway: by similarity
Step 1 of 4: Acetolactate synthase small subunit, mitochondrial, gene ILV6, UniProt G2WWH2
  Location: Mitochondrion
  Function: Regulatory subunit of mitochondrial acetolactate synthase (ALS), which catalyzes the first of a series of common steps in the biosynthesis of the branched-chain amino acids. Stimulates activity of the acetolactate synthase catalytic subunit ILV2 and confers sensitivity to inhibition by valine and activation by ATP (By similarity). The ALS complex plays a crucial role in pathogenicity towards cotton plants, possibly via regulation of conidial morphogenesis and branched-chain amino acids (BCAAs) biosynthesis (PubMed:32005518).
  Evidence for the pathway: by similarity
